One subsystem of Bordbar2011_HumanErythrocyte_MetabolicNetwork (BioModels MODEL1106080000), a genome-scale metabolic model of Homo sapiens: 3 reactions and 4 genes.

1. methionine adenosyltransferase, EC 2.5.1.6
   ATP + H2O + L-Methionine -> S-Adenosyl-L-methionine + Phosphate + Diphosphate  (cytoplasm)
   Genes: Mat2ab1 or Mat1a.1 or Mat2ab2

2. Band membrane protein-methyltransferase
   S-Adenosyl-L-methionine + Band membrane protein (universal, erythrocyte -> 2.1,3,4.1) <-> S-Adenosyl-L-homocysteine + Band membrane protein (methylated, universal, erythrocyte -> 2.1,3,4.1) + H+  (cytoplasm)

3. adenosylhomocysteinase
   S-Adenosyl-L-homocysteine + H2O <-> Adenosine + L-Homocysteine  (cytoplasm)
   Genes: Ahcy.1

Genes: Ahcy.1, Mat2ab1, Mat1a.1, Mat2ab2

Subsystem: Methionine Metabolism